T-box(Gly) regulon
Clostridium butyricum 5521, RegPrecise 3

Biological process: Amino acid metabolism
Effector: Gly-tRNA
Regulator family: RF00230
Regulog: T-box(Gly) - Clostridiaceae
Regulator type: RNA regulatory element
Size: 1 genes in 1 operons
Method: comparative genomics reconstruction; positions are relative to the first gene's start codon

Regulated operons:
- glyS. Element: AAAATGCATGTTGAT... at -216 (score 80.8). Genes: glyS (CBY_2185): Glycyl-tRNA synthetase (EC 6.1.1.14).
